Text mining of the figure suggests these Mus musculus genes: fa, ac, Dgat1, Tag

Caption: In the presence of sufficient amino acids, mTORC1 is recruited to the lysosome and activated through the actions of the Rag GTPases, the Ragulator complex, and the V-ATPase. Active mTORC1 inhibits the initiation of autophagy. In the absence of amino acids, mTORC1 is inactive and autophagy is upregulated. This pathway can be modulated by the Gator1 complex and AMPK signaling. Autophagic degradation of membranous organelles releases FAs that are selectively channeled into DGAT1-dependent LDs, which form clusters of LDs in close proximity to mitochondria. These new LDs are degraded by ATGL-mediated lipolysis, presumably supplying FAs to mitochondria for energy. These LDs also sequester FA in TAG, preventing acylcarnitine accumulation, which leads to mitochondrial dysfunction.
Paper: DGAT1-dependent lipid droplet biogenesis protects mitochondrial function during starvation-induced autophagy. Truc B. Nguyen, et al. Dev Cell. ;42(1):9-21.e5. PMC5553613, F7
Pathway figure: DGAT1-dependent lipid droplet biogenesis protects mitochondrial function during starvation-induced autophagy
